Possible Homo sapiens genes, matched automatically to the figure's text: VEGFA, EGFL7, MTOR

Caption: Overview of neovascularization signalling in endothelial cells. There are several pathways involved in angiogenesis. The VEGF pathway begins with VEGF-A binding to its receptors VEGF-R, causing it to dimerize and activate PI3K, which then signals to AKT, which activates two separate molecules. First, NOS produces NO, which activates angiogenesis. Second, mTOR is activated, which activates HIF-1, a transcription factor that upregulates VEGF-A expression. Notably, this pathway is regulated by EGFL7, which is upstream of PI3K. The ephrin pathway is also important in neovascularization. It begins with ADMA, which increases ephrin-2B expression that interacts with its Eph receptor, leading to blood vessel stabilization. Lastly, the NF-κB pathway interacts bidirectionally with the PI3K/AKT pathway. AKT activates IKK, thereby promoting NF-κB activation and the transcription of pro-inflammatory cytokines. In turn, NF-κB can enhance PI3K/AKT signalling, creating a positive feedback loop that amplifies inflammation and angiogenesis. (Solid arrows depict direct interactions. Dashed arrows depict multi-step pathways). Created in BioRender. Tuli, N. (2025) https://BioRender.com/7tgkhf9
Paper: The Central Role of Oxidative Stress in Diabetic Retinopathy: Advances in Pathogenesis, Diagnosis, and Therapy. Nicolas Tuli, et al. Diagnostics (Basel). 2026 Feb;16(3). PMC12896838, F3
Pathway figure: Neovascularization signalling in endothelial cells
